Organism: Homo sapiens
Source: CollecTRI2
Regulator class: transcription cofactor
Content: signed links from curated resources and from text mining of abstracts (ExTRI2); counts in brackets are statements of an increase or a decrease

Activated targets (2):
- PKD2 (polycystin 2, transient receptor potential cation channel): ExTRI2; PMID 28576874
- PKHD1 (PKHD1 ciliary IPT domain containing fibrocystin/polyductin): ExTRI2; PMID 28576874

Targets with no sign in the literature, given a positive sign by the database's default rules (2):
- IFT20 (intraflagellar transport 20): ExTRI2; PMID 31577511
- LAT (linker for activation of T cells): ExTRI2; PMID 31253807

Regulator: TRIP11 (thyroid hormone receptor interactor 11)
